Relations of Homo sapiens ENTPD2 in Comparative Toxicogenomics Database, through Pathway Commons
Pathway Commons computed the links between genes from records about chemicals. Many just mean that two genes share a chemical or a treatment in the cited papers.

ENTPD2 has its expression controlled by TGFB1 [PMID 30165855].
ENTPD2 is affected by (-)-demecolcine [PMID 23649840]; 17beta-estradiol [PMID 30165855]; Aflatoxin B2 alpha [PMID 30157460]; BKM120 [PMID 36139627]; CGP 52608 [PMID 28238834]; N(alpha)-methyl-L-tryptophan [PMID 31054353]; S-(1,2-dichlorovinyl)-L-cysteine [PMID 35811015]; Vincristine [PMID 23649840]; benzo[a]pyrene [PMID 27901495, 32234424]; calcitriol [PMID 26485663]; cisplatin [PMID 27392435]; coumestrol [PMID 19167446]; ethyl methanesulfonate [PMID 23649840]; lipopolysaccharide [PMID 35811015]; methyl methanesulfonate [PMID 23649840]; sotorasib [PMID 36139627]; sulforaphane [PMID 31838189]; trametinib [PMID 36139627]; valproic acid [PMID 25979313, 28001369, 29154799].
ENTPD2 is in a complex with RORA.